2',3'-cGAMP(out) = 2',3'-cGAMP(in)
Rhea reaction RHEA:66320

Left side:
- 2',3'-cGAMP [2'-3'-cGAMP(2−)] (outside): CHEBI:143093; formula C20H22N10O13P2, charge -2; SMILES Nc1nc2c(ncn2[C@@H]2O[C@@H]3COP(=O)([O-])O[C@H]4[C@@H](O)[C@H](n5cnc6c(N)ncnc65)O[C@@H]4COP(=O)([O-])O[C@@H]2[C@@H]3O)c(=O)[nH]1
Right side:
- 2',3'-cGAMP [2'-3'-cGAMP(2−)] (inside): CHEBI:143093; formula C20H22N10O13P2, charge -2; SMILES Nc1nc2c(ncn2[C@@H]2O[C@@H]3COP(=O)([O-])O[C@H]4[C@@H](O)[C@H](n5cnc6c(N)ncnc65)O[C@@H]4COP(=O)([O-])O[C@@H]2[C@@H]3O)c(=O)[nH]1
Reaction SMILES (left to right): NC1=NC2=C(/N=C\N2[C@@H]2O[C@@H]3COP(=O)([O-])O[C@H]4[C@@H](O)[C@H](N5/C=N\C6=C5N=CN=C6N)O[C@@H]4COP(=O)([O-])O[C@@H]2[C@@H]3O)C(=O)N1>>NC1=NC2=C(/N=C\N2[C@@H]2O[C@@H]3COP(=O)([O-])O[C@H]4[C@@H](O)[C@H](N5/C=N\C6=C5N=CN=C6N)O[C@@H]4COP(=O)([O-])O[C@@H]2[C@@H]3O)C(=O)N1
Status: approved, transport across a membrane, chemically balanced.

Enzymes curated in Swiss-Prot (31 proteins, 15 organisms):
- Homo sapiens (Human): GJA1, Gap junction alpha-1 protein (P17302; experimental; PMID:24077100, PMID:31992625); GJC1, Gap junction gamma-1 protein (P36383; experimental; PMID:24077100, PMID:31992625); LRRC8E, Volume-regulated anion channel subunit LRRC8E (Q6NSJ5; physiological direction left-to-right and right-to-left; experimental; PMID:33171122); LRRC8A, Volume-regulated anion channel subunit LRRC8A (Q8IWT6; physiological direction left-to-right and right-to-left; experimental; PMID:33171122); LRRC8C, Volume-regulated anion channel subunit LRRC8C (Q8TDW0; physiological direction left-to-right and right-to-left; experimental; PMID:33171122)
- Mus musculus (Mouse): Gja1, Gap junction alpha-1 protein (P23242; by similarity); Gjc1, Gap junction gamma-1 protein (P28229; by similarity); Lrrc8e, Volume-regulated anion channel subunit LRRC8E (Q66JT1; physiological direction left-to-right and right-to-left; curator inference; PMID:32277911); Lrrc8a, Volume-regulated anion channel subunit LRRC8A (Q80WG5; physiological direction left-to-right and right-to-left; experimental; PMID:32277911); Lrrc8c, Volume-regulated anion channel subunit LRRC8C (Q8R502; physiological direction left-to-right and right-to-left; by similarity)
- Bos taurus (Bovine): LRRC8C, Volume-regulated anion channel subunit LRRC8C (A5PK13; physiological direction left-to-right and right-to-left; by similarity); GJA1, Gap junction alpha-1 protein (P18246; by similarity); GJC1, Gap junction gamma-1 protein (Q2HJ66; by similarity)
- Canis lupus familiaris (Dog) (Canis familiaris): GJC1, Gap junction gamma-1 protein (P28228; by similarity); GJA1, Gap junction alpha-1 protein (Q6S9C0; by similarity)
- Chlorocebus aethiops (Green monkey) (Cercopithecus aethiops): GJA1, Gap junction alpha-1 protein (Q6TYA9; by similarity)
- Cricetulus griseus (Chinese hamster) (Cricetulus barabensis griseus): GJC1, Gap junction gamma-1 protein (Q6R4A8; by similarity)
- Erinaceus europaeus (Western European hedgehog): GJA1, Gap junction alpha-1 protein (Q6TYA8; by similarity)
- Macaca fascicularis (Crab-eating macaque) (Cynomolgus monkey): GJA1, Gap junction alpha-1 protein (Q4R4S7; by similarity)
- Mesocricetus auratus (Golden hamster): GJC1, Gap junction gamma-1 protein (Q6PYT3; by similarity)
- Oryctolagus cuniculus (Rabbit): GJA1, Gap junction alpha-1 protein (Q6TYA7; by similarity)
- Rattus norvegicus (Rat): Gjc1, Gap junction gamma-1 protein (A4GG66; by similarity); Gja1, Gap junction alpha-1 protein (P08050; by similarity); Lrrc8e, Volume-regulated anion channel subunit LRRC8E (Q3KRC6; physiological direction left-to-right and right-to-left; by similarity); Lrrc8c, Volume-regulated anion channel subunit LRRC8C (Q498T9; physiological direction left-to-right and right-to-left; by similarity); Lrrc8a, Volume-regulated anion channel subunit LRRC8A (Q4V8I7; physiological direction left-to-right and right-to-left; by similarity)
- Sus scrofa (Pig): GJC1, Gap junction gamma-1 protein (A4GVD1; by similarity); GJA1, Gap junction alpha-1 protein (Q29101; by similarity)
- Ursus americanus (American black bear) (Euarctos americanus): GJA1, Gap junction alpha-1 protein (A6XKM2; by similarity)
- Xenopus laevis (African clawed frog): lrrc8e, Volume-regulated anion channel subunit LRRC8E (Q6NU09; physiological direction left-to-right and right-to-left; by similarity)
- Xenopus tropicalis (Western clawed frog) (Silurana tropicalis): lrrc8e, Volume-regulated anion channel subunit LRRC8E (Q68F79; physiological direction left-to-right and right-to-left; by similarity)

Literature: PMID:32277911, PMID:33171122
